Pathway figure: Advancements in Genetic Marker Exploration for Livestock Vertebral Traits with a Focus on China
Paper: Advancements in Genetic Marker Exploration for Livestock Vertebral Traits with a Focus on China. Muhammad Zahoor Khan, et al. Animals (Basel). 2024 Feb;14(4). PMC10885964, F2
Automatic matches of the figure's words to Homo sapiens gene names (unchecked): SMAD1, SMAD4, HJV, NEO1, HFE, TFR2, TF, BMP2, BMP4, BAMBI, IFNG, SMAD6, SMAD7, SIN3A, RBX1, HDAC1, HDAC2, THSD4, SKI, SKP1, THBS1, SMAD2, E2F4, FMOD, EMP3, DAXX, RHOA, IGSF1, SMAD3, FST, NODAL, PITX2

Caption: Regulatory mechanism of TGF-beta signaling pathway (hsa04350) in bone development
